Reaction: NADH (MNXM10) + (S)-(-)-citronellal (MNXM6560) = (2E)-geraniol (MNXM740315) + NAD(+) (MNXM8)
Not balanced or not checked.
Compounds:
- NADH (MNXM10; chebi:57945), C21H27N7O14P2, charge -2, SMILES NC(=O)C1=CN([C@@H]2O[C@H](COP(=O)([O-])OP(=O)([O-])OC[C@H]3O[C@@H](N4C=NC5=C4N=CN=C5N)[C@H](O)[C@@H]3O)[C@@H](O)[C@H]2O)C=CC1
- (S)-(-)-citronellal (MNXM6560; chebi:368), C10H18O, charge 0, SMILES CC(C)=CCC[C@H](C)CC=O
- (2E)-geraniol (MNXM740315; chebi:17447), C10H18O, charge 0, SMILES CC(C)=CCC/C(C)=C/CO
- NAD(+) (MNXM8; chebi:57540), C21H26N7O14P2, charge -1, SMILES NC(=O)C1=CC=C[N+]([C@@H]2O[C@H](COP(=O)([O-])OP(=O)([O-])OC[C@H]3O[C@@H](N4C=NC5=C4N=CN=C5N)[C@H](O)[C@@H]3O)[C@@H](O)[C@H]2O)=C1

The same reaction in each source database:
- ModelSEED: NAD + H+ + Geraniol = NADH + (S)-(-)-Citronellal

Names: alcohol dehydrogenase [NAD(P)+]; ALCOHOL-DEHYDROGENASE-NADP+-RXN.c.metaexp.CPD-7986_GERANIOL_NAD_NADH; alcohol dehydrogenase [NAD(P)]; alcohol:NAD(P)+ oxidoreductase; aldehyde reductase (NADPH/NADH); retinal reductase; alcohol dehydrogenase [NAD(P)(+)]
EC numbers: 1.1.1.71 (alcohol dehydrogenase [NAD(P)(+)])
Source identifiers: ModelSEED rxn36195
MetaNetX MNXR181521
